L-Iduronic acid (cpd03888) in ModelSEED biochemistry

formula C6H9O7, charge -1, mass 193.0; SMILES O=C([O-])[C@@H]1OC(O)[C@H](O)[C@@H](O)[C@@H]1O; InChIKey AEMOLEFTQBMNLQ-HNFCZKTMSA-M

Synonyms: L-idopyranuronate; L-idopyranuronic acid

KEGG C06472; MetaCyc L-idopyranuronate; BiGG idour

Formed in:
- H2O => L-Iduronic acid (rxn07613, EC 3.2.1.76)
- H2O + (GlcA)2(GlcN)1(GlcNAc)1(LIdoA)1(S)3 <=> L-Iduronic acid + (GlcA)2(GlcN)1(GlcNAc)1(S)3 (rxn39869)
- H2O + (GalNAc)2(GlcA)1(LIdoA)1(S)2 <=> L-Iduronic acid + (GalNAc)2(GlcA)1(S)2 (rxn39876)